# Testosterone decanoate
KEGG drug D08573
Also called: Testosterone 17beta-decanoate; Testocaps (TN)

## Properties
* Formula: C29H46O3
* Exact mass: 442.3447
* Mol weight: 442.67

## Efficacy
* Replenisher (androgen), Androgen receptor agonist

## Targets
* NR3C4 (AR)

## Pathways of the targets
* Oocyte meiosis (hsa04114)

## Class
* Hormonal agent
* DG01590  Androgen receptor agonist
* DG02006  Testosterone

## Classification
* Anatomical Therapeutic Chemical (ATC) classification > G GENITO URINARY SYSTEM AND SEX HORMONES > G03 SEX HORMONES AND MODULATORS OF THE GENITAL SYSTEM > G03B ANDROGENS > G03BA 3-oxoandrosten (4) derivatives > G03BA03 Testosterone
* Drug groups > Hormonal agent > DG01590  Androgen receptor agonist > DG00460  Testosterone
* Drug groups > Hormonal agent > DG02006  Testosterone > DG00460  Testosterone
* Target-based classification of drugs > Nuclear receptors > Estrogen like receptors > 3-Ketosteroid receptor > NR3C4 (AR)

## Comment
* Same as: C14607
* ATC code: G03BA03
* Chemical structure group: DG00460
* Product (DG00460): D00075<US> D00957<US> D00958<JP/US> D06087<US>

## Cross-references
* CAS: 5721-91-5
* PubChem: 96025257
* ChEBI: 35000
* LigandBox: D08573
* NIKKAJI: J225.117E
